ethylbenzene
Danio rerio, Comparative Toxicogenomics Database, MeSH C004912

Interactions in context:
- [Toluene co-treated with Xylenes co-treated with ethylbenzene co-treated with Benzene co-treated with Styrene co-treated with Formaldehyde] results in decreased methylation of ADRB2B gene (PMID 38070821)
- [Toluene co-treated with Xylenes co-treated with ethylbenzene co-treated with Benzene co-treated with Styrene co-treated with Formaldehyde] results in decreased methylation of CACNG2A gene (PMID 38070821)
- [Toluene co-treated with Xylenes co-treated with ethylbenzene co-treated with Benzene co-treated with Styrene co-treated with Formaldehyde] results in increased expression of CACNG2A mRNA (PMID 38070821)
- [Toluene co-treated with Xylenes co-treated with ethylbenzene co-treated with Benzene co-treated with Styrene co-treated with Formaldehyde] results in increased methylation of CACNG6B gene (PMID 38070821)
- [Toluene co-treated with Xylenes co-treated with ethylbenzene co-treated with Benzene co-treated with Styrene co-treated with Formaldehyde] results in decreased methylation of CAMK2G1 gene (PMID 38070821)
- [Toluene co-treated with Xylenes co-treated with ethylbenzene co-treated with Benzene co-treated with Styrene co-treated with Formaldehyde] results in increased expression of CAMK2G1 mRNA (PMID 38070821)
- [Toluene co-treated with Xylenes co-treated with ethylbenzene co-treated with Benzene co-treated with Styrene co-treated with Formaldehyde] results in decreased expression of CCL27A mRNA (PMID 38070821)
- [Toluene co-treated with Xylenes co-treated with ethylbenzene co-treated with Benzene co-treated with Styrene co-treated with Formaldehyde] results in decreased expression of CYP2K18 mRNA (PMID 38070821)
- [Toluene co-treated with Xylenes co-treated with ethylbenzene co-treated with Benzene co-treated with Styrene co-treated with Formaldehyde] results in increased expression of DAAM1A mRNA (PMID 38070821)
- [Toluene co-treated with Xylenes co-treated with ethylbenzene co-treated with Benzene co-treated with Styrene co-treated with Formaldehyde] results in increased methylation of DAAM1A gene (PMID 38070821)
- [Toluene co-treated with Xylenes co-treated with ethylbenzene co-treated with Benzene co-treated with Styrene co-treated with Formaldehyde] results in decreased expression of DSC2L mRNA (PMID 38070821)
- [Toluene co-treated with Xylenes co-treated with ethylbenzene co-treated with Benzene co-treated with Styrene co-treated with Formaldehyde] results in increased methylation of DSC2L gene (PMID 38070821)
- [Toluene co-treated with Xylenes co-treated with ethylbenzene co-treated with Benzene co-treated with Styrene co-treated with Formaldehyde] results in increased expression of EP300B mRNA (PMID 38070821)
- [Toluene co-treated with Xylenes co-treated with ethylbenzene co-treated with Benzene co-treated with Styrene co-treated with Formaldehyde] results in increased methylation of EP300B gene (PMID 38070821)
- [Toluene co-treated with Xylenes co-treated with ethylbenzene co-treated with Benzene co-treated with Styrene co-treated with Formaldehyde] results in decreased expression of FGF19 mRNA (PMID 38070821)
- [Toluene co-treated with Xylenes co-treated with ethylbenzene co-treated with Benzene co-treated with Styrene co-treated with Formaldehyde] results in decreased methylation of FGFR1A gene (PMID 38070821)
- [Toluene co-treated with Xylenes co-treated with ethylbenzene co-treated with Benzene co-treated with Styrene co-treated with Formaldehyde] results in decreased expression of GHRH mRNA (PMID 38070821)
- [Toluene co-treated with Xylenes co-treated with ethylbenzene co-treated with Benzene co-treated with Styrene co-treated with Formaldehyde] results in decreased methylation of GRK3 gene (PMID 38070821)
- [Toluene co-treated with Xylenes co-treated with ethylbenzene co-treated with Benzene co-treated with Styrene co-treated with Formaldehyde] results in increased expression of GRK3 mRNA (PMID 38070821)
- [Toluene co-treated with Xylenes co-treated with ethylbenzene co-treated with Benzene co-treated with Styrene co-treated with Formaldehyde] results in decreased expression of HBBE3 mRNA (PMID 38070821)
- [Toluene co-treated with Xylenes co-treated with ethylbenzene co-treated with Benzene co-treated with Styrene co-treated with Formaldehyde] results in decreased methylation of HCN4L gene (PMID 38070821)
- [Toluene co-treated with Xylenes co-treated with ethylbenzene co-treated with Benzene co-treated with Styrene co-treated with Formaldehyde] results in increased expression of HCN4L mRNA (PMID 38070821)
- [Toluene co-treated with Xylenes co-treated with ethylbenzene co-treated with Benzene co-treated with Styrene co-treated with Formaldehyde] results in increased expression of HE1.1 mRNA (PMID 38070821)
- Azacitidine inhibits the reaction [[Toluene co-treated with Xylenes co-treated with ethylbenzene co-treated with Benzene co-treated with Styrene co-treated with Formaldehyde] results in decreased expression of HGFA mRNA] (PMID 38070821)
- [Toluene co-treated with Xylenes co-treated with ethylbenzene co-treated with Benzene co-treated with Styrene co-treated with Formaldehyde] results in decreased expression of HGFA mRNA (PMID 38070821)
- [Toluene co-treated with Xylenes co-treated with ethylbenzene co-treated with Benzene co-treated with Styrene co-treated with Formaldehyde] results in decreased methylation of HGFA gene (PMID 38070821)
- [Toluene co-treated with Xylenes co-treated with ethylbenzene co-treated with Benzene co-treated with Styrene co-treated with Formaldehyde] results in increased expression of LEPB mRNA (PMID 38070821)
- [Toluene co-treated with Xylenes co-treated with ethylbenzene co-treated with Benzene co-treated with Styrene co-treated with Formaldehyde] results in decreased methylation of LRP6 gene (PMID 38070821)
- [Toluene co-treated with Xylenes co-treated with ethylbenzene co-treated with Benzene co-treated with Styrene co-treated with Formaldehyde] results in increased expression of MAP4K3A mRNA (PMID 38070821)
- [Toluene co-treated with Xylenes co-treated with ethylbenzene co-treated with Benzene co-treated with Styrene co-treated with Formaldehyde] results in increased methylation of MAP4K3A gene (PMID 38070821)
- [Toluene co-treated with Xylenes co-treated with ethylbenzene co-treated with Benzene co-treated with Styrene co-treated with Formaldehyde] results in decreased phosphorylation of MAPK1 protein (PMID 38070821)
- [Toluene co-treated with Xylenes co-treated with ethylbenzene co-treated with Benzene co-treated with Styrene co-treated with Formaldehyde] results in decreased phosphorylation of MAPK3 protein (PMID 38070821)
- [Toluene co-treated with Xylenes co-treated with ethylbenzene co-treated with Benzene co-treated with Styrene co-treated with Formaldehyde] results in decreased phosphorylation of MAPK8 protein (PMID 38070821)
- [Toluene co-treated with Xylenes co-treated with ethylbenzene co-treated with Benzene co-treated with Styrene co-treated with Formaldehyde] results in increased expression of MEF2CB mRNA (PMID 38070821)
- [Toluene co-treated with Xylenes co-treated with ethylbenzene co-treated with Benzene co-treated with Styrene co-treated with Formaldehyde] results in increased methylation of MEF2CB gene (PMID 38070821)
- [Toluene co-treated with Xylenes co-treated with ethylbenzene co-treated with Benzene co-treated with Styrene co-treated with Formaldehyde] results in increased expression of NTRK1 mRNA (PMID 38070821)
- [Toluene co-treated with Xylenes co-treated with ethylbenzene co-treated with Benzene co-treated with Styrene co-treated with Formaldehyde] results in increased methylation of NTRK1 gene (PMID 38070821)
- [Toluene co-treated with Xylenes co-treated with ethylbenzene co-treated with Benzene co-treated with Styrene co-treated with Formaldehyde] results in increased expression of PROX1A mRNA (PMID 38070821)
- [Toluene co-treated with Xylenes co-treated with ethylbenzene co-treated with Benzene co-treated with Styrene co-treated with Formaldehyde] results in increased methylation of PROX1A gene (PMID 38070821)
- [Toluene co-treated with Xylenes co-treated with ethylbenzene co-treated with Benzene co-treated with Styrene co-treated with Formaldehyde] results in decreased methylation of RAPGEF3 gene (PMID 38070821)
- [Toluene co-treated with Xylenes co-treated with ethylbenzene co-treated with Benzene co-treated with Styrene co-treated with Formaldehyde] results in increased expression of RAPGEF3 mRNA (PMID 38070821)
- [Toluene co-treated with Xylenes co-treated with ethylbenzene co-treated with Benzene co-treated with Styrene co-treated with Formaldehyde] results in increased methylation of RBPJB gene (PMID 38070821)
- [Toluene co-treated with Xylenes co-treated with ethylbenzene co-treated with Benzene co-treated with Styrene co-treated with Formaldehyde] results in decreased expression of SCPP9 mRNA (PMID 38070821)
- [Toluene co-treated with Xylenes co-treated with ethylbenzene co-treated with Benzene co-treated with Styrene co-treated with Formaldehyde] results in increased expression of TAOK3A mRNA (PMID 38070821)
- [Toluene co-treated with Xylenes co-treated with ethylbenzene co-treated with Benzene co-treated with Styrene co-treated with Formaldehyde] results in increased methylation of TAOK3A gene (PMID 38070821)
- [Toluene co-treated with Xylenes co-treated with ethylbenzene co-treated with Benzene co-treated with Styrene co-treated with Formaldehyde] results in decreased expression of UGT5A4 mRNA (PMID 38070821)
- [Toluene co-treated with Xylenes co-treated with ethylbenzene co-treated with Benzene co-treated with Styrene co-treated with Formaldehyde] results in increased expression of VTG1 mRNA (PMID 38070821)
- [Toluene co-treated with Xylenes co-treated with ethylbenzene co-treated with Benzene co-treated with Styrene co-treated with Formaldehyde] results in increased expression of VTG5 mRNA (PMID 38070821)

Effects on cell and tissue processes:
- [Toluene co-treated with Xylenes co-treated with ethylbenzene co-treated with Benzene co-treated with Styrene co-treated with Formaldehyde] results in increased positive regulation of DNA methylation, in Embryo, Nonmammalian (PMID 38070821)
